ARPC5 (Homo sapiens): relations recorded in PhosphoSitePlus

ARPC5 has its phosphorylation controlled by MAPKAPK2 [PMID 12829704, 20068231, 23312004, 23911959, 24719451, 25159151 and 1 more].